Category: ligand
Organism: Homo sapiens
Source: ICELLNET, functional category of intercellular communication

Members (522):
- ADCYAP1, ADGRE5, ADM, AGT, ALKAL1, ALKAL2, AMH, ANG, ANGPT1, ANGPT2, ANGPT4, ANGPTL3, ANPEP, ANXA1, ANXA2, APELA, APLN, APLP2, APOB, APOE, AREG, ARTN, AVP, BAG6, BMP10, BMP15, BMP2, BMP4, BMP5, BMP6, BMP7, BMP8A, BMP8B, BST2, BTC, C1QL1, C1QL2, C1QL3, C1QL4, CADM1, CADM3, CALCA, CALCB, CALR, CCL1, CCL11, CCL13, CCL14, CCL15, CCL16
- CCL17, CCL18, CCL19, CCL2, CCL20, CCL21, CCL22, CCL23, CCL24, CCL25, CCL26, CCL27, CCL28, CCL3, CCL3L1, CCL4, CCL4L1, CCL5, CCL7, CCL8, CCN1, CD160, CD1B, CD1D, CD200, CD209, CD248, CD274, CD34, CD40LG, CD48, CD52, CD58, CD59, CD6, CD70, CD72, CD80, CD84, CD93, CD99, CEACAM5, CEACAM6, CELSR2, CELSR3, CHL1, CLCF1, CLEC1B, CLEC2A, CLEC2B
- CLEC2D, CLEC4G, CLEC4M, CNTN1, COL10A1, COL11A2, COL12A1, COL13A1, COL15A1, COL16A1, COL17A1, COL19A1, COL20A1, COL21A1, COL22A1, COL24A1, COL26A1, COL27A1, COL28A1, COL6A3, COL6A5, COL6A6, COL8A2, CRLF1, CSF1, CSF2, CSF3, CSPG4, CTF1, CX3CL1, CXCL1, CXCL10, CXCL11, CXCL12, CXCL13, CXCL14, CXCL2, CXCL3, CXCL5, CXCL6, CXCL8, CXCL9, DCN, DEFB1, DEFB103B, DEFB106B, DEFB4A, DLK1, DLL1, DLL3
- DLL4, DSC1, DSC2, DSC3, DSCAML1, EBI3, EDA, EDIL3, EDN1, EDN2, EDN3, EFEMP1, EFNA1, EFNA2, EFNA3, EFNA4, EFNA5, EFNB1, EFNB2, EFNB3, EGF, EPGN, EPO, EREG, ESAM, EZR, FAM3C, FASLG, FGF1, FGF10, FGF16, FGF17, FGF18, FGF19, FGF2, FGF20, FGF21, FGF22, FGF23, FGF3, FGF4, FGF5, FGF6, FGF7, FGF8, FGF9, FGL1, FLRT1, FLRT2, FLRT3
- FLT3LG, FSTL1, GAL, GAS1, GAS6, GAST, GDF1, GDF10, GDF11, GDF15, GDF2, GDF3, GDF5, GDF6, GDF7, GDF9, GDNF, GH1, GH2, GP1BA, GPI, GREM1, GRN, GRP, GUCA2A, HAVCR1, HBEGF, HGF, HHLA2, HLA-A, HLA-B, HLA-C, HLA-DPA1, HLA-DPB1, HLA-DQA1, HLA-DQA2, HLA-DQB1, HLA-DQB2, HLA-DRA, HLA-DRB1, HLA-DRB3, HLA-DRB4, HLA-DRB5, HLA-E, HLA-F, HLA-G, HP, IAPP, ICAM1, ICAM2
- ICAM3, ICAM4, ICAM5, ICOSLG, IFNA10, IFNA13, IFNA14, IFNA16, IFNA17, IFNA2, IFNA21, IFNA4, IFNA5, IFNA6, IFNA7, IFNA8, IFNB1, IFNE, IFNG, IFNK, IFNL1, IFNL2, IFNL3, IFNW1, IGF1, IGF2, IGFBP7, IGFBPL1, IGHG1, IGLC1, IGSF11, IHH, IL10, IL11, IL12A, IL12B, IL13, IL15, IL16, IL17A, IL17B, IL17C, IL17F, IL18, IL19, IL1A, IL1B, IL1F10, IL1RAP, IL1RAPL1
- IL1RAPL2, IL1RN, IL2, IL20, IL21, IL22, IL23A, IL24, IL25, IL26, IL27, IL3, IL31, IL32, IL33, IL34, IL36A, IL36B, IL36G, IL36RN, IL37, IL4, IL5, IL6, IL7, IL9, INHBA, INHBB, INS, ITGA5, ITGB5, JAG1, JAG2, JAM2, JAM3, JAML, KISS1, KITLG, KMT2E, L1CAM, LAIR1, LAMA2, LAMA5, LECT2, LEP, LGALS1, LGALS3, LGALS9, LIF, LPAR1
- LRFN1, LRFN2, LRFN3, LRFN4, LRFN5, LTA, LTB, LY6H, LY9, MDK, MICA, MICB, MIF, MMRN2, MPZL1, MSN, MST1, MSTN, NAP1L1, NCR3LG1, NECTIN2, NECTIN3, NGF, NID1, NLGN1, NMB, NODAL, NRG1, NRG2, NRG3, NRG4, NRN1, NRTN, NRXN1, NRXN2, NRXN3, NTN1, OSM, OSTN, OXT, PDCD1LG2, PDGFA, PDGFB, PDGFC, PDGFD, PECAM1, PF4, PF4V1, PGF, PI16
- PLAUR, PLG, PODXL2, PPBP, PRG4, PRL, PRNP, PSG7, PSG9, PSPN, PTH, PTHLH, PTN, PTPRM, RAET1E, RARRES2, RELN, RNASET2, RSPO1, RSPO2, RSPO3, RSPO4, RTN4RL1, RTN4RL2, S100A8, S100A9, SAA1, SCD5, SCRG1, SDC1, SDC2, SEMA3A, SEMA3B, SEMA3C, SEMA3E, SEMA3F, SEMA3G, SEMA4B, SEMA5A, SEMA6B, SEMA6D, SEMA7A, SERPINF1, SERTAD1, SFTPA1, SFTPD, SHANK2, SHH, SIGLEC15, SIGLEC9
- SLAMF1, SLAMF6, SLIT1, SLITRK4, SMOC1, SOST, SPON2, SPP1, SPX, TAFA2, TAX1BP3, TENM1, TENM2, TENM3, TENM4, TGFA, TGFB1, TGFB2, TGFB3, TGFBR3, THBS1, THPO, THY1, TIE1, TNC, TNF, TNFSF10, TNFSF11, TNFSF12, TNFSF13, TNFSF13B, TNFSF14, TNFSF15, TNFSF18, TNFSF4, TNFSF8, TNFSF9, TSLP, TSPAN1, TXLNA, ULBP1, ULBP2, ULBP3, UNC5D, VCAM1, VCAN, VEGFA, VEGFB, VEGFC, VEGFD
- VTN, VWC2L, VWF, WFIKKN2, WNT1, WNT10A, WNT10B, WNT2, WNT2B, WNT3, WNT3A, WNT4, WNT5A, WNT5B, WNT7A, WNT7B, WNT8A, WNT8B, WNT9A, WNT9B, XCL1, XCL2